Pathway figure: Circular RNAs regulate cancer-related signaling pathways and serve as potential diagnostic biomarkers for human cancers
Paper: Circular RNAs regulate cancer-related signaling pathways and serve as potential diagnostic biomarkers for human cancers. Pranavi Garlapati, et al. Cancer Cell Int. 2021;21:317. PMC8220689, F4
Possible Homo sapiens genes, matched automatically to the figure's text: WAS, KRAS, HRAS, NRAS, MAP2K7, MAP2K1, MAP2K2, MAPK1, MAPK3, MAPK11, MAPK12, MAPK13, MAPK14, MAPK8, MAPK9, MAPK10, MTG1, MET, MIR198, MIR145

Caption: CircRNAs in JNK pathway. Dysregulation of JNK Pathway is involved in the cancer development. There are 4 circRNAs (circ-102004, CircMAN2B2/miR‐145, CircUBAP2, and circLPAR3/miR-198) that have significantly increased expression and 1 circRNA (circ-ZKSCAN/miR-330-5p) that has decreased expression. Some of them regulate this pathway through miRNA sponging
